Organism: Aeropyrum pernix (strain ATCC 700893 / DSM 11879 / JCM 9820 / NBRC 100138 / K1)

Member: Archaetidylinositol phosphate synthase, gene APE_1526.1, UniProt Q9YBS3, EC 2.7.8.39
  CDP-2,3-bis-O-(phytanyl)-sn-glycerol + 1D-myo-inositol 3-phosphate = saturated 1-archaetidyl-1D-myo-inositol 3-phosphate + CMP + H(+) [RHEA:36823] PMID:24269814
  Cofactors: Mn(2+), Mg(2+)
  Location: Cell membrane; Multi-pass membrane protein
  Evidence for the pathway: curator inference (PMID:24269814)

Pathway: phospholipid metabolism (lipid metabolism) in Aeropyrum pernix (strain ATCC 700893 / DSM 11879 / JCM 9820 / NBRC 100138 / K1).
